Induction of IFNB and the Innate Antiviral Response in Myeloid Cells Occurs through an IPS-1-Dependent Signal That Does Not Require IRF-3 and IRF-7
Induction of IFN-β and the Innate Antiviral Response in Myeloid Cells Occurs through an IPS-1-Dependent Signal That Does Not Require IRF-3 and IRF-7. Stephane Daffis, et al. PLoS Pathog. 2009 Oct;5(10):e1000607. PMC2747008, Figure 12

(1). The host through recognition of an as yet undefined viral RNA PAMP in the cytoplasm detects WNV. RIG-I acts as the primary PRR sensor for WNV during the early stages of infection. RIG-I activation promotes association with IPS-1, which leads to recruitment of TRAF3 and TBK1, and phosphorylation of IRF-3. NF-κB and ATF-2/c-Jun and the small amounts of constitutively expressed IRF-7 may also be activated via this IPS-1-dependent pathway. IRF-3, IRF-7 NF-κB, ATF-2/c-Jun translocate to the nucleus, bind the IFN-β gene promoter and promote transcription. Secretion of IFN-β by infected cells during this early phase results in autocrine and paracrine type I IFN signaling through binding of the IFN-αβR. (2). Activation of IFN-αβR results in phosphorylation of JAK1 and Tyk2, which activate STAT1 and STAT2 leading to formation of the heterotrimer ISGF3 (STAT1, STAT2 and IRF-9). Nuclear translocation and promoter binding of ISGF3 upregulates hundreds of different ISG, including IRF-7. (3). During a later phase of infection, detection of WNV in MEF also relies on MDA5 and PKR. Recruitment of TRAF3 and TRAF6 activates IRF-3 and IRF-7. NF-κB and ATF-2/c-Jun are also activated via an as yet undefined mechanism. Subsequently, IRF-3, IRF-7, NF-κB, and ATF-2/c-Jun translocate to the nucleus, bind the IFN-β gene promoter and induce optimal transcription. Induction of IFN-α genes occurs through TRAF6 and the transcriptional activation of IRF-7.

Possible Homo sapiens genes, matched automatically to the figure's text: TYK2, JAK1, TRAF6, TRAF3, IRF3, STAT2, STAT1, TBK1, JUN, ATF2, IFNAR1, IFNAR2
